# Delandistrogene moxeparvovec (USAN/INN)
KEGG drug D12633
Also called: Delandistrogene moxeparvovec-rokl; Elevidys (TN)

Properties
  Type: Gene therapy product

Efficacy
  Nervous system disease agent

Diseases
  Duchenne muscular dystrophy

Targets
  DMD* [HSA_VAR:1756v1]

Classification
  Anatomical Therapeutic Chemical (ATC) classification > M MUSCULO-SKELETAL SYSTEM > M09 OTHER DRUGS FOR DISORDERS OF THE MUSCULO-SKELETAL SYSTEM > M09A OTHER DRUGS FOR DISORDERS OF THE MUSCULO-SKELETAL SYSTEM > M09AX Other drugs for disorders of the musculo-skeletal system > M09AX15 Delandistrogene moxeparvovec
  Therapeutic category of drugs in Japan > 1  Agents affecting nervous system and sensory organs > 19  Other agents affecting nervous system and sensory organs > 190  Other agents affecting nervous system and sensory organs > 1900  Other agents affecting nervous system and sensory organs
  Target-based classification of drugs > Not elsewhere classified > Cellular process > Cytoskeleton > DMD* [HSA_VAR:1756v1]
  New drug approvals in the USA [br08319.html] > Cellular and gene therapy products
  New drug approvals in Japan [br08318.html] > Cellular and gene therapy products
  New drug approvals in the USA, Europe and Japan [br08328.html] > Approval dates by FDA, EMA and PMDA

Comment
  Recombinant adeno-associated virus AAVrh74 vector SRP-9001 MHCK7 promoter plus micro-dystrophin-specifyingTreatment of Duchenne muscular dystrophy
  Therapeutic category: 1900
  ATC code: M09AX15
  Product: D12633<US>

Cross-references
  CAS: 2305040-16-6
  PubChem: 497621046
